RHEA:13081: biotin amide + H2O = biotin + NH4(+)

Left side:
- biotin amide: CHEBI:16615; formula C10H17N3O2S, charge 0; SMILES NC(=O)CCCC[C@@H]1SC[C@@H]2NC(=O)N[C@@H]21
- H2O [water]: CHEBI:15377; formula H2O, charge 0; SMILES O
Right side:
- biotin [biotinate]: CHEBI:57586; formula C10H15N2O3S, charge -1; SMILES O=C([O-])CCCC[C@@H]1SC[C@@H]2NC(=O)N[C@@H]21
- NH4(+) [ammonium]: CHEBI:28938; formula H4N, charge 1; SMILES [NH4+]
Reaction SMILES (left to right): [H][C@]12CS[C@@H](CCCCC(N)=O)[C@@]1([H])NC(=O)N2.[H]O[H]>>[H][C@]12CS[C@@H](CCCCC(=O)[O-])[C@@]1([H])NC(=O)N2.[H][N+]([H])([H])[H]
Status: approved, chemically balanced.
Gene Ontology function: GO:0047708 biotinidase activity
Cross-references: MetaCyc BIOTINIDASE-RXN; KEGG R01076

Enzymes curated in Swiss-Prot (5 proteins, 5 organisms):
- Bos taurus (Bovine): BTD, Biotinidase (A6QQ07; physiological direction left-to-right; by similarity)
- Homo sapiens (Human): BTD, Biotinidase (P43251; physiological direction left-to-right; curator inference; PMID:9099842, PMID:9654207)
- Mus musculus (Mouse): Btd, Biotinidase (Q8CIF4; physiological direction left-to-right; by similarity)
- Rattus norvegicus (Rat): Btd, Biotinidase (Q5FVF9; physiological direction left-to-right; by similarity)
- Takifugu rubripes (Japanese pufferfish) (Fugu rubripes): btd, Biotinidase (Q8AV84; by similarity)

Literature: PMID:8930409
